# CLN3
Organism: Homo sapiens
Identifier: Q13286
Protein name: Battenin

Regulation collected from pathway and interaction resources:
CDK1 (Cyclin-dependent kinase 1) inhibits CLN3 [SIGNOR; PMID 23217712]
STAT6 (Signal transducer and activator of transcription 6) regulates transcription of CLN3 [PAZAR; PMID 21828071]

Intercellular roles and location: cell surface, intracellular, plasma membrane, transmembrane